A compound

Properties:
* Formula: C11H15N5O3S
* Exact mass: 297.0896
* Mol weight: 297.34

Reactions:
* 3 S-Adenosyl-L-methionine <=> 3 this compound + Nicotianamine (R00075, EC 2.5.1.43)
* S-Adenosyl-L-methionine <=> 1-Aminocyclopropane-1-carboxylate + this compound (R00179, EC 4.4.1.14)
* this compound + H2O <=> Adenine + 5-Methylthio-D-ribose (R01401, EC 3.2.2.16, 3.2.2.9)
* this compound + Orthophosphate <=> Adenine + S-Methyl-5-thio-D-ribose 1-phosphate (R01402, EC 2.4.2.28)
* S-Adenosylmethioninamine + Putrescine <=> this compound + Spermidine (R01920, EC 2.5.1.16)
* S-Adenosylmethioninamine + Spermidine <=> this compound + Spermine (R02869, EC 2.5.1.22)
* S-Adenosyl-L-methionine + tRNA uridine <=> this compound + 3-[(3S)-3-Amino-3-carboxypropyl]-uridine in tRNA (R03019, EC 2.5.1.25)
* S-Adenosyl-L-methionine + Nocardicin E <=> this compound + Isonocardicin A (R03072, EC 2.5.1.38)
* S-Adenosylmethioninamine + 1,3-Diaminopropane <=> this compound + Norspermidine + H+ (R03271, EC 2.5.1.23)
* S-Adenosyl-L-methionine + N6-(Delta2-Isopentenyl)-adenine <=> this compound + Discadenine (R03726, EC 2.5.1.24)
* S-Adenosylmethioninamine + Cadaverine <=> this compound + Aminopropylcadaverine (R08359, EC 2.5.1.16)
* Butyryl-[acp] + S-Adenosyl-L-methionine <=> Acyl-carrier protein + this compound + N-Butyryl-L-homoserine lactone (R08939, EC 2.3.1.184)
* Acyl-[acyl-carrier protein] + S-Adenosyl-L-methionine <=> Acyl-carrier protein + this compound + N-Acyl-L-homoserine lactone (R08940, EC 2.3.1.184)
* 1,2-Diacyl-sn-glycerol + S-Adenosyl-L-methionine <=> Diacylglycerylhomoserine + this compound (R09072)
* S-Adenosylmethioninamine + Spermidine <=> this compound + Thermospermine + H+ (R09531, EC 2.5.1.79)
* this compound + H2O <=> 5'-S-Methyl-5'-thioinosine + Ammonia (R09660, EC 3.5.4.31)
* S-Adenosylmethioninamine + Agmatine <=> this compound + N1-(3-Aminopropyl)agmatine (R10338, EC 2.5.1.104)
* S-Adenosyl-L-methionine + L-Histidine-[translation elongation factor 2] <=> this compound + Peptide 2-(3-carboxy-3-aminopropyl)-L-histidine (R10455, EC 2.5.1.108)
* 3-Methylbutanoyl-CoA + S-Adenosyl-L-methionine <=> CoA + this compound + N-Isovaleryl-L-homoserine lactone (R10526, EC 2.3.1.228)
* p-Coumaroyl-CoA + S-Adenosyl-L-methionine <=> CoA + this compound + N-(4-Coumaroyl)-L-homoserine lactone (R10529, EC 2.3.1.229)
* S-Adenosyl-L-methionine + 4-Demethylwyosine in tRNA(Phe) <=> this compound + 7-[(3S)-3-Amino-3-carboxypropyl]-4-demethylwyosine in tRNA(Phe) (R10611, EC 2.5.1.114)
* S-Adenosyl-L-methionine + Nocardicin G <=> this compound + Isonocardicin C (R10881, EC 2.5.1.38)
* S-Adenosylmethioninamine + Norspermidine <=> this compound + Norspermine + H+ (R11088, EC 2.5.1.126)
* S-Adenosylmethioninamine + Norspermine <=> this compound + Caldopentamine + H+ (R11089, EC 2.5.1.127)
* 2 S-Adenosylmethioninamine + Spermidine <=> 2 this compound + N4-Bis(aminopropyl)spermidine (R11154, EC 2.5.1.128)
* S-Adenosylmethioninamine + Spermidine <=> this compound + N4-Aminopropylspermidine (R11159, EC 2.5.1.128)
* S-Adenosylmethioninamine + N4-Aminopropylspermidine <=> this compound + N4-Bis(aminopropyl)spermidine (R11160, EC 2.5.1.128)
* S-Adenosyl-L-methionine + D-Histidine <=> (2S)-2-Amino-4-{[(1R)-1-carboxy-2-(1H-imidazol-4-yl)ethyl]amino}butanoate + this compound (R12341, EC 2.5.1.152)
* S-Adenosyl-L-methionine <=> L-Homoserine lactone + this compound (R13107, EC 4.4.1.42)
* S-Adenosyl-L-methionine + NAD+ <=> this compound + (4aR,7S)-2-(Adenosyl(5')diphospho(5)ribosyl)-7-amino-4-carbamoyl-4a,5,6,7-tetrahydro-2H-cyclopenta[c]pyridine-7-carboxylate (R13435, EC 2.5.1.161)

Pathways:
* Cysteine and methionine metabolism (map00270)
* Zeatin biosynthesis (map00908)
* Biosynthesis of plant secondary metabolites (map01060)
* Metabolic pathways (map01100)

Modules:
* Methionine salvage pathway (M00034)

The compound described above: 5'-Methylthioadenosine
KEGG compound C00170
Also called: Methylthioadenosine; S-Methyl-5'-thioadenosine; 5-Methylthioadenosine; 5'-Deoxy-5'-(methylthio)adenosine; Thiomethyladenosine; MTA; 5'-Deoxy-5'-(methylsulfanyl)adenosine

Cross-references:
* CAS: 2457-80-9
* PubChem: 3470
* ChEBI: 17509 180963
* PDB-CCD: MTA[PDBj]
* J-GLOBAL: J22.737D
